GOLPH3-dependent intra-Golgi recycling of glycosphingolipid synthases (Human)
Organism: Homo sapiens
Type: Gene Ontology causal activity model
2026-10-20: PI4KB activity unit removed (no paper shows PI4KB acting on GOLPH3; link rested on inhibitor/yeast data). Replaced by PI4P (CHEBI:58178) 'is small molecule activator of' GOLPH3 cargo adaptor activity (IMP: Golgi PI4P depletion and PI4P-binding mutants, PMID:19837035; R90L and PIK93, PMID:42276998), PI4P located in GO:0160288 (IC).
Built by claude4go 2026-09-23 from Rizzo et al 2021 EMBO J (PMID:33749896): GOLPH3 binds the LxxR cytosolic tails of B4GALT5, A4GALT, ST3GAL5 and ST8SIA1 and recycles them in COPI vesicles from the trans cisterna (cryo-IEM, RUSH), retaining them in the Golgi and preventing lysosomal degradation; GOLPH3 KD/OE lowers/raises LacCer, Gb3, GM3 output. Cargo adaptor MF also from Welch et al 2021 (PMID:34473204). PI4KB (1-phosphatidylinositol 4-kinase activity) directly positively regulates GOLPH3 by generating the trans-Golgi PI4P pool that recruits it (Dippold 2009 PMID:19837035; PI4KIIIbeta named as the kinase by Rizzo 2021); per project convention the kinase reaction itself (PI -> PI4P) is not described. GOLPH3->client edges are 'indirectly positively regulates' (IMP): GOLPH3 controls client localisation and level, not catalysis. Trans-cisterna location is direct (IDA) for B4GALT5 only; inferred (IC) for the three co-clients and for the lumenal location of GlcCer/LacCer/Gb3/GM3/GD3 (with Lannert 1998 PMID:9446606). Downstream Gb3->Akt/mTOR mitogenic signalling deliberately left out (mechanism unresolved).
Curated with GO AI HUB. GOLPH3, a COPI cargo adaptor recruited by PI4P, retains the glycosphingolipid synthases B4GALT5, A4GALT, ST3GAL5 and ST8SIA1 in the trans-Golgi, controlling LacCer, Gb3, GM3 and GD3 synthesis (Rizzo 2021).

Steps, upstream to downstream:
1. cargo adaptor activity, enabled by GOLPH3 [PMID 33749896, PMID 34473204]
   input: B4GALT5 [PMID 33749896]; A4GALT [PMID 33749896]; ST3GAL5 [PMID 33749896]; ST8SIA1 [PMID 33749896]
   occurs in: cytoplasmic side of trans-Golgi cisterna membrane [PMID 19837035, PMID 33749896]
   part of: retrograde transport, vesicle recycling within Golgi (part of protein retention in Golgi apparatus (part of negative regulation of lysosomal protein catabolic process)) [PMID 33749896]
   small-molecule activator (+): 1-phosphatidyl-1D-myo-inositol 4-phosphate(3-) (located in cytoplasmic side of trans-Golgi cisterna membrane)
   indirectly positively regulates (+) step 2 (B4GALT5 UDP-galactose:glucosylceramide beta-1,4-galactosyltransferase activity) [PMID 33749896]; step 5 (A4GALT lactosylceramide 4-alpha-galactosyltransferase activity) [PMID 33749896]; step 3 (ST3GAL5 lactosylceramide alpha-2,3-sialyltransferase activity) [PMID 33749896]; step 4 (ST8SIA1 alpha-N-acetylneuraminate alpha-2,8-sialyltransferase activity) [PMID 33749896]
2. UDP-galactose:glucosylceramide beta-1,4-galactosyltransferase activity, enabled by B4GALT5 [PMID 24498430]
   beta-D-glucosyl-N-acylsphingosine (located in lumenal side of trans-Golgi cisternae membrane) => beta-D-galactosyl-(1->4)-beta-D-glucosyl-(1<->1)-N-acylsphingosine (located in lumenal side of trans-Golgi cisternae membrane) [PMID 24498430]
   occurs in: lumenal side of trans-Golgi cisternae membrane [PMID 33749896]
   part of: lactosylceramide biosynthetic process [PMID 24498430]
3. lactosylceramide alpha-2,3-sialyltransferase activity, enabled by ST3GAL5 [PMID 9822625]
   beta-D-galactosyl-(1->4)-beta-D-glucosyl-(1<->1)-N-acylsphingosine (located in lumenal side of trans-Golgi cisternae membrane) => alpha-N-acetylneuraminosyl-(2->3)-beta-D-galactosyl-(1->4)-beta-D-glucosyl-(1<->1')-N-acylsphingosine(1-) (located in lumenal side of trans-Golgi cisternae membrane) [PMID 9822625]
   occurs in: lumenal side of trans-Golgi cisternae membrane [PMID 33749896]
   part of: ganglioside biosynthetic process [PMID 9822625]
4. alpha-N-acetylneuraminate alpha-2,8-sialyltransferase activity, enabled by ST8SIA1 [PMID 8706663]
   alpha-N-acetylneuraminosyl-(2->3)-beta-D-galactosyl-(1->4)-beta-D-glucosyl-(1<->1')-N-acylsphingosine(1-) (located in lumenal side of trans-Golgi cisternae membrane) => ganglioside GD3(2-) (located in lumenal side of trans-Golgi cisternae membrane) [PMID 8706663]
   occurs in: lumenal side of trans-Golgi cisternae membrane [PMID 33749896]
   part of: ganglioside biosynthetic process [PMID 8706663]
5. lactosylceramide 4-alpha-galactosyltransferase activity, enabled by A4GALT [PMID 10748143]
   beta-D-galactosyl-(1->4)-beta-D-glucosyl-(1<->1)-N-acylsphingosine (located in lumenal side of trans-Golgi cisternae membrane) => alpha-D-galactosyl-(1->4)-beta-D-galactosyl-(1->4)-beta-D-glucosylceramide (located in lumenal side of trans-Golgi cisternae membrane) [PMID 10748143]
   occurs in: lumenal side of trans-Golgi cisternae membrane [PMID 33749896]
   part of: globoside biosynthetic process [PMID 10748143]
Other statements:
- cytoplasmic side of trans-Golgi cisterna membrane

Gene products: A4GALT, B4GALT5, GOLPH3, ST3GAL5, ST8SIA1